enabled by TMEM215 Hsap PMID:30370660
Organism: Homo sapiens
Type: Gene Ontology causal activity model

Steps, upstream to downstream:
1. activity of TMEM215 [PMID 30370660]
   is causally upstream of or within negative regulation of endothelial cell apoptotic process [PMID 30370660]

2. activity of TMEM215 [PMID 30370660]
   is causally upstream of or within step 3 (negative regulation of programmed necrotic cell death) [PMID 30370660]

3. negative regulation of programmed necrotic cell death
   occurs in: endothelial cell [PMID 30370660]

4. activity of TMEM215 [PMID 30370660]
   is causally upstream of or within sprouting angiogenesis [PMID 30370660]

Gene products: TMEM215